systhane
Oryzias latipes, Comparative Toxicogenomics Database, MeSH C446685

Systhane affects the expression of mRNA:
- CYP3A40 (PMID 24962053)

Systhane results in decreased expression of mRNA:
- NR1I2 (PMID 24962053)

Systhane results in increased expression of mRNA:
- RARG (PMID 24962053)

Interactions in context:
- systhane binds to and results in increased activity of AHR protein (PMID 24962053)
